Organism: Homo sapiens

Regulation collected from pathway and interaction resources:
Binding partners, no direction known: ALAS1 [HuRI, IntAct; PMID 25416956, 32296183]; KRTAP10-7 [HuRI, IntAct; PMID 25416956, 32296183]; MDFI [HuRI, IntAct; PMID 25416956, 32296183]; MID2 [HuRI, IntAct; PMID 25416956, 32296183]; MTUS2 [HuRI, IntAct; PMID 30886144, 32296183]; PPP1R16B [HINT, HuRI, IntAct; PMID 33961781, 32296183]; TRAF1 [HuRI, IntAct; PMID 25416956, 32296183]; TRIM23 [HuRI, IntAct; PMID 25416956, 32296183]

Intercellular roles and location: intracellular

Target: ZNF564
Identifier: Q8TBZ8
Protein name: Zinc finger protein 564